xylotriose (cpd23780) in ModelSEED biochemistry

formula C15H26O13, charge 0, mass 414.0; SMILES OC1OC[C@@H](O[C@@H]2OC[C@@H](O[C@@H]3OC[C@@H](O)[C@H](O)[C@H]3O)[C@H](O)[C@H]2O)[C@H](O)[C@H]1O; InChIKey JCSJTDYCNQHPRJ-FDVJSPBESA-N

Synonyms: (1,4)-beta-xylotriose; (Xyl)3; D-xylotriose; beta-D-Xyl-(1->4)-beta-D-Xyl-(1->4)-D-Xyl; beta-D-xylopyranosyl-(1->4)-beta-D-xylopyranosyl-(1->4)-D-xylopyranose; beta-D-xylosyl-(1->4)-beta-D-xylosyl-(1->4)-D-xylose

MetaCyc CPD-13215; ChEBI 62783

Formed in:
- H2O [inside] + ATP [inside] + xylotriose [outside] => ADP [inside] + Phosphate [inside] + H+ [inside] + xylotriose [inside] (rxn18510, EC 3.6.3.18)
Consumed in:
- O2 + xylotriose => H2O2 + D-xylotriono-1,5-lactone (rxn54697)